Receptor: PCDHGB5
Organism: Homo sapiens
Protein name: Protocadherin gamma-B5

Ligands in cell-cell communication lists:
PCDHGB5 (Protocadherin gamma-B5): listed by CellChatDB v2, ConnectomeDB2025; PCDH signalling; cell-cell contact; inferred from the human pair; PMID 35253643, 32694982, 25171406
PCDHA10 (Protocadherin alpha-10): listed by NicheNet v2
PCDHA2 (Protocadherin alpha-2): listed by NicheNet v2